MNXR96370: Benzoate transport (diffusion)

Reaction: benzoate [side 1] = benzoate [side 2]
Mass and charge balanced. Transport between compartments.

The same reaction in each source database:
- BiGG BZt (Benzoate transport (diffusion)): Benzoate [cytosol] = Benzoate [extracellular]
- BiGG BZtex (Benzoate transport via diffusion (extracellular to periplasm)): Benzoate [periplasm] = Benzoate [extracellular]
- BiGG BZtm (Intracellular Transport of Benzoate): Benzoate [mitochondrion] = Benzoate [cytosol]
- BiGG BZtr (Benzene transporter, endoplasmic reticulum): Benzoate [endoplasmic reticulum] = Benzoate [cytosol]
- BiGG EX_bz_e (Benzoate exchange): Benzoate [model boundary] = Benzoate [extracellular]
- Rhea 32811: benzoate(in) = benzoate(out)
- ModelSEED rxn12436 (transport of benzoate [extraorganism-periplasm](passive); BZt3; Benzoate transport. porin.; transport of benzoate (passive)): Benzoate [inside] = Benzoate [outside]
- VMH BZt: benzoate [extracellular] => benzoate [cytosol]
- VMH BZte: benzoate [cytosol] => benzoate [extracellular]
- VMH BZtepp: benzoate [cytosol] => benzoate [periplasm]
- VMH BZtex: benzoate [extracellular] => benzoate [periplasm]
- VMH BZtm: benzoate [cytosol] => benzoate [mitochondrion]
- VMH BZtpp: benzoate [periplasm] => benzoate [cytosol]
- VMH BZtr: benzoate [cytosol] => benzoate [endoplasmic reticulum]
